MNXR160598: Poly 3 hydroxyalkanoate depolymerase Phenyl C40

Reaction: C40 Medium chain length phenyl Polyhydroxyalkanoate (MNXM1092046) + H2O (WATER) = Pre existent Polyhydroxyalkanoate granule (MNXM1092425) + 3 Hydroxyphenylbutanoic acid (MNXM1092451)
Not balanced or not checked.

The same reaction in each source database:
- BiGG PHADPCP40 (Poly 3 hydroxyalkanoate depolymerase Phenyl C40): H+ + Pre existent Polyhydroxyalkanoate granule + 3 Hydroxyphenylbutanoic acid = H2O H2O + C40 Medium chain length phenyl Polyhydroxyalkanoate
